Organism: Aspergillus nidulans (strain FGSC A4 / ATCC 38163 / CBS 112.46 / NRRL 194 / M139) (Emericella nidulans)

Member: Ubiquinone biosynthesis protein coq4, mitochondrial, gene coq4, UniProt Q5B3X3, EC 4.1.1.130
  a 4-hydroxy-3-methoxy-5-(all-trans-polyprenyl)benzoate + H(+) = a 2-methoxy-6-(all-trans-polyprenyl)phenol + CO2 [RHEA:81179]
  Cofactors: Zn(2+)
  Location: Mitochondrion inner membrane; Peripheral membrane protein; Matrix side
  Evidence for the pathway: by sequence model

Pathway: ubiquinone biosynthesis (cofactor biosynthesis) in Aspergillus nidulans (strain FGSC A4 / ATCC 38163 / CBS 112.46 / NRRL 194 / M139) (Emericella nidulans).
